Target: TRIM75
Organism: Homo sapiens
Identifier: A6NK02
Protein name: Tripartite motif-containing protein 75

Regulation collected from pathway and interaction resources:
BIRC6+RPS27A complex activates TRIM75 [SIGNOR; PMID 34199813]
BIRC6+UBA52 complex activates TRIM75 [SIGNOR; PMID 34199813]
BIRC6+UBB complex activates TRIM75 [SIGNOR; PMID 34199813]
BIRC6+UBC complex activates TRIM75 [SIGNOR; PMID 34199813]
RPS27A+UBE2A complex activates TRIM75 [SIGNOR; PMID 34199813]
RPS27A+UBE2B complex activates TRIM75 [SIGNOR; PMID 34199813]
RPS27A+UBE2C complex activates TRIM75 [SIGNOR; PMID 34199813]
RPS27A+UBE2D1 complex activates TRIM75 [SIGNOR; PMID 34199813]
RPS27A+UBE2D2 complex activates TRIM75 [SIGNOR; PMID 34199813]
RPS27A+UBE2D3 complex activates TRIM75 [SIGNOR; PMID 34199813]
RPS27A+UBE2D4 complex activates TRIM75 [SIGNOR; PMID 34199813]
RPS27A+UBE2E1 complex activates TRIM75 [SIGNOR; PMID 34199813]
RPS27A+UBE2E2 complex activates TRIM75 [SIGNOR; PMID 34199813]
RPS27A+UBE2E3 complex activates TRIM75 [SIGNOR; PMID 34199813]
RPS27A+UBE2G1 complex activates TRIM75 [SIGNOR; PMID 34199813]
RPS27A+UBE2G2 complex activates TRIM75 [SIGNOR; PMID 34199813]
RPS27A+UBE2H complex activates TRIM75 [SIGNOR; PMID 34199813]
RPS27A+UBE2I complex activates TRIM75 [SIGNOR; PMID 34199813]
RPS27A+UBE2J1 complex activates TRIM75 [SIGNOR; PMID 34199813]
RPS27A+UBE2J2 complex activates TRIM75 [SIGNOR; PMID 34199813]
RPS27A+UBE2K complex activates TRIM75 [SIGNOR; PMID 34199813]
RPS27A+UBE2L3 complex activates TRIM75 [SIGNOR; PMID 34199813]
RPS27A+UBE2L5 complex activates TRIM75 [SIGNOR; PMID 34199813]
RPS27A+UBE2L6 complex activates TRIM75 [SIGNOR; PMID 34199813]
RPS27A+UBE2M complex activates TRIM75 [SIGNOR; PMID 34199813]
RPS27A+UBE2N complex activates TRIM75 [SIGNOR; PMID 34199813]
RPS27A+UBE2NL complex activates TRIM75 [SIGNOR; PMID 34199813]
RPS27A+UBE2Q1 complex activates TRIM75 [SIGNOR; PMID 34199813]
RPS27A+UBE2Q2 complex activates TRIM75 [SIGNOR; PMID 34199813]
RPS27A+UBE2R2 complex activates TRIM75 [SIGNOR; PMID 34199813]
RPS27A+UBE2S complex activates TRIM75 [SIGNOR; PMID 34199813]
RPS27A+UBE2T complex activates TRIM75 [SIGNOR; PMID 34199813]
RPS27A+UBE2U complex activates TRIM75 [SIGNOR; PMID 34199813]
RPS27A+UBE2V1 complex activates TRIM75 [SIGNOR; PMID 34199813]
RPS27A+UBE2V2 complex activates TRIM75 [SIGNOR; PMID 34199813]
RPS27A+UBE2W complex activates TRIM75 [SIGNOR; PMID 34199813]
RPS27A+UBE2Z complex activates TRIM75 [SIGNOR; PMID 34199813]
UBA52+UBE2A complex activates TRIM75 [SIGNOR; PMID 34199813]
UBA52+UBE2B complex activates TRIM75 [SIGNOR; PMID 34199813]
UBA52+UBE2C complex activates TRIM75 [SIGNOR; PMID 34199813]
UBA52+UBE2D1 complex activates TRIM75 [SIGNOR; PMID 34199813]
UBA52+UBE2D2 complex activates TRIM75 [SIGNOR; PMID 34199813]
UBA52+UBE2D3 complex activates TRIM75 [SIGNOR; PMID 34199813]
UBA52+UBE2D4 complex activates TRIM75 [SIGNOR; PMID 34199813]
UBA52+UBE2E1 complex activates TRIM75 [SIGNOR; PMID 34199813]
UBA52+UBE2E2 complex activates TRIM75 [SIGNOR; PMID 34199813]
UBA52+UBE2E3 complex activates TRIM75 [SIGNOR; PMID 34199813]
UBA52+UBE2G1 complex activates TRIM75 [SIGNOR; PMID 34199813]
UBA52+UBE2G2 complex activates TRIM75 [SIGNOR; PMID 34199813]
UBA52+UBE2H complex activates TRIM75 [SIGNOR; PMID 34199813]
UBA52+UBE2I complex activates TRIM75 [SIGNOR; PMID 34199813]
UBA52+UBE2J1 complex activates TRIM75 [SIGNOR; PMID 34199813]
UBA52+UBE2J2 complex activates TRIM75 [SIGNOR; PMID 34199813]
UBA52+UBE2K complex activates TRIM75 [SIGNOR; PMID 34199813]
UBA52+UBE2L3 complex activates TRIM75 [SIGNOR; PMID 34199813]
UBA52+UBE2L5 complex activates TRIM75 [SIGNOR; PMID 34199813]
UBA52+UBE2L6 complex activates TRIM75 [SIGNOR; PMID 34199813]
UBA52+UBE2M complex activates TRIM75 [SIGNOR; PMID 34199813]
UBA52+UBE2N complex activates TRIM75 [SIGNOR; PMID 34199813]
UBA52+UBE2NL complex activates TRIM75 [SIGNOR; PMID 34199813]
UBA52+UBE2Q1 complex activates TRIM75 [SIGNOR; PMID 34199813]
UBA52+UBE2Q2 complex activates TRIM75 [SIGNOR; PMID 34199813]
UBA52+UBE2R2 complex activates TRIM75 [SIGNOR; PMID 34199813]
UBA52+UBE2S complex activates TRIM75 [SIGNOR; PMID 34199813]
UBA52+UBE2T complex activates TRIM75 [SIGNOR; PMID 34199813]
UBA52+UBE2U complex activates TRIM75 [SIGNOR; PMID 34199813]
UBA52+UBE2V1 complex activates TRIM75 [SIGNOR; PMID 34199813]
UBA52+UBE2V2 complex activates TRIM75 [SIGNOR; PMID 34199813]
UBA52+UBE2W complex activates TRIM75 [SIGNOR; PMID 34199813]
UBA52+UBE2Z complex activates TRIM75 [SIGNOR; PMID 34199813]
UBB+UBE2A complex activates TRIM75 [SIGNOR; PMID 34199813]
UBB+UBE2B complex activates TRIM75 [SIGNOR; PMID 34199813]
UBB+UBE2C complex activates TRIM75 [SIGNOR; PMID 34199813]
UBB+UBE2D1 complex activates TRIM75 [SIGNOR; PMID 34199813]
UBB+UBE2D2 complex activates TRIM75 [SIGNOR; PMID 34199813]
UBB+UBE2D3 complex activates TRIM75 [SIGNOR; PMID 34199813]
UBB+UBE2D4 complex activates TRIM75 [SIGNOR; PMID 34199813]
UBB+UBE2E1 complex activates TRIM75 [SIGNOR; PMID 34199813]
UBB+UBE2E2 complex activates TRIM75 [SIGNOR; PMID 34199813]
UBB+UBE2E3 complex activates TRIM75 [SIGNOR; PMID 34199813]
UBB+UBE2G1 complex activates TRIM75 [SIGNOR; PMID 34199813]
UBB+UBE2G2 complex activates TRIM75 [SIGNOR; PMID 34199813]
UBB+UBE2H complex activates TRIM75 [SIGNOR; PMID 34199813]
UBB+UBE2I complex activates TRIM75 [SIGNOR; PMID 34199813]
UBB+UBE2J1 complex activates TRIM75 [SIGNOR; PMID 34199813]
UBB+UBE2J2 complex activates TRIM75 [SIGNOR; PMID 34199813]
UBB+UBE2K complex activates TRIM75 [SIGNOR; PMID 34199813]
UBB+UBE2L3 complex activates TRIM75 [SIGNOR; PMID 34199813]
UBB+UBE2L5 complex activates TRIM75 [SIGNOR; PMID 34199813]
UBB+UBE2L6 complex activates TRIM75 [SIGNOR; PMID 34199813]
UBB+UBE2M complex activates TRIM75 [SIGNOR; PMID 34199813]
UBB+UBE2N complex activates TRIM75 [SIGNOR; PMID 34199813]
UBB+UBE2NL complex activates TRIM75 [SIGNOR; PMID 34199813]
UBB+UBE2Q1 complex activates TRIM75 [SIGNOR; PMID 34199813]
UBB+UBE2Q2 complex activates TRIM75 [SIGNOR; PMID 34199813]
UBB+UBE2R2 complex activates TRIM75 [SIGNOR; PMID 34199813]
UBB+UBE2S complex activates TRIM75 [SIGNOR; PMID 34199813]
UBB+UBE2T complex activates TRIM75 [SIGNOR; PMID 34199813]
UBB+UBE2U complex activates TRIM75 [SIGNOR; PMID 34199813]
UBB+UBE2V1 complex activates TRIM75 [SIGNOR; PMID 34199813]
UBB+UBE2V2 complex activates TRIM75 [SIGNOR; PMID 34199813]
UBB+UBE2W complex activates TRIM75 [SIGNOR; PMID 34199813]
UBB+UBE2Z complex activates TRIM75 [SIGNOR; PMID 34199813]
UBC+UBE2A complex activates TRIM75 [SIGNOR; PMID 34199813]
UBC+UBE2B complex activates TRIM75 [SIGNOR; PMID 34199813]
UBC+UBE2C complex activates TRIM75 [SIGNOR; PMID 34199813]
UBC+UBE2D1 complex activates TRIM75 [SIGNOR; PMID 34199813]
UBC+UBE2D2 complex activates TRIM75 [SIGNOR; PMID 34199813]
UBC+UBE2D3 complex activates TRIM75 [SIGNOR; PMID 34199813]
UBC+UBE2D4 complex activates TRIM75 [SIGNOR; PMID 34199813]
UBC+UBE2E1 complex activates TRIM75 [SIGNOR; PMID 34199813]
UBC+UBE2E2 complex activates TRIM75 [SIGNOR; PMID 34199813]
UBC+UBE2E3 complex activates TRIM75 [SIGNOR; PMID 34199813]
UBC+UBE2G1 complex activates TRIM75 [SIGNOR; PMID 34199813]
UBC+UBE2G2 complex activates TRIM75 [SIGNOR; PMID 34199813]
UBC+UBE2H complex activates TRIM75 [SIGNOR; PMID 34199813]
UBC+UBE2I complex activates TRIM75 [SIGNOR; PMID 34199813]
UBC+UBE2J1 complex activates TRIM75 [SIGNOR; PMID 34199813]
UBC+UBE2J2 complex activates TRIM75 [SIGNOR; PMID 34199813]
UBC+UBE2K complex activates TRIM75 [SIGNOR; PMID 34199813]
UBC+UBE2L3 complex activates TRIM75 [SIGNOR; PMID 34199813]
UBC+UBE2L5 complex activates TRIM75 [SIGNOR; PMID 34199813]
UBC+UBE2L6 complex activates TRIM75 [SIGNOR; PMID 34199813]
UBC+UBE2M complex activates TRIM75 [SIGNOR; PMID 34199813]
UBC+UBE2N complex activates TRIM75 [SIGNOR; PMID 34199813]
UBC+UBE2NL complex activates TRIM75 [SIGNOR; PMID 34199813]
UBC+UBE2Q1 complex activates TRIM75 [SIGNOR; PMID 34199813]
UBC+UBE2Q2 complex activates TRIM75 [SIGNOR; PMID 34199813]
UBC+UBE2R2 complex activates TRIM75 [SIGNOR; PMID 34199813]
UBC+UBE2S complex activates TRIM75 [SIGNOR; PMID 34199813]
UBC+UBE2T complex activates TRIM75 [SIGNOR; PMID 34199813]
UBC+UBE2U complex activates TRIM75 [SIGNOR; PMID 34199813]
UBC+UBE2V1 complex activates TRIM75 [SIGNOR; PMID 34199813]
UBC+UBE2V2 complex activates TRIM75 [SIGNOR; PMID 34199813]
UBC+UBE2W complex activates TRIM75 [SIGNOR; PMID 34199813]
UBC+UBE2Z complex activates TRIM75 [SIGNOR; PMID 34199813]

Intercellular roles and location: ecm, extracellular, intracellular